Fucose utilization: fucP, fucI, fucK, fucU, fucR, (SMP0565273)

Organism: Escherichia coli K-12
Category: Metabolite Pathway / Signaling

Description
The regulation of the fucRIKUR operon. The operon is activated by fucR (L-fucose operon activator) and high concentrations of L-fucose. The operon is also inhibited by high concentrations of L-fuculose-1-phosphate. FucR binds to the promoter to aid crp binding to the promoter. When L-fuculose-1-phosphate is present in high concentrations, it binds with fucR and fucR can no longer properly bind to the promoter. The operon has five products: fucP (L-fucose-proton symporter), fucI (L-fucose isomerase), fucK (L-fuculokinase), fucU (L-fucose mutarotase) and fucR. These products are used in the utilization of fucose. Fucose is imported into the cell by fucP. FucI is an enzyme used to turn L-fucose to L-fuculose. FucK is an enzyme used to turn L-fuculose to L-fuculose-1-phosphate. The third final step in fucose utilization is through the enzyme fucA (L-fuculose phosphate aldolase).

Genes in the diagram
fucR, crp, fucP, fucI, fucK, fucU, fucA

Compounds and other labels in the diagram
(S)-lactaldehyde; Adenosine diphosphate; Adenosine triphosphate; Dihydroxyacetone phosphate; Hydrogen Ion; L-Fucose; L-fuculose; L-fuculose 1-phosphate; Promoter; terminator

References
PMID 21788732, PMID 25819967, PMID 37317239, PMID 3861275, PMID 2553671, PMID 2664711, PMID 9278503, PMID 9367760, PMID 16738553, PMID 6280141, PMID 6280140